MTA3: innate immunity interactions
Curated in InnateDB. Organism: Homo sapiens.

MTA3 interacts with ELAVL1 (physical association; MTA3 rna). anti bait coimmunoprecipitation, epithelial cell, cervical cancer cell line, PMID 19322201
ZNF219 interacts with MTA3 (physical association). anti tag coimmunoprecipitation, epithelial cell, embryonic kidney cell line, PMID 26186194